A KEGG ortholog group

This ortholog is steroid-22-oyl-CoA synthetase.
KEGG ortholog K25776
Symbol: casI
EC: 6.2.1.-
